Peroxides
Mus musculus, Comparative Toxicogenomics Database, MeSH D010545

Interactions in context:
- Acetylcysteine inhibits the reaction [[Arsenic Trioxide results in increased abundance of Peroxides] which results in increased expression of HMOX1 protein] (PMID 18336854)
- Acetylcysteine inhibits the reaction [[monomethylarsonous acid results in increased abundance of Peroxides] which results in increased expression of HMOX1 protein] (PMID 18336854)
- NFE2L2 protein results in decreased susceptibility to Peroxides (PMID 20932822)
